Organism: Geobacillus thermodenitrificans (strain NG80-2)

Member: Cyclic pyranopterin monophosphate synthase, gene moaC (GTNG_0216), UniProt A4IJU6, EC 4.6.1.17
  (8S)-3',8-cyclo-7,8-dihydroguanosine 5'-triphosphate = cyclic pyranopterin phosphate + diphosphate [RHEA:49580]
  Evidence for the pathway: by sequence model

Pathway: molybdopterin biosynthesis (cofactor biosynthesis) in Geobacillus thermodenitrificans (strain NG80-2).
